chorismate biosynthesis II (archaea)

Organisms with evidence: Methanocaldococcus jannaschii, Corynebacterium glutamicum ATCC 13032, Bacillus subtilis, Escherichia coli str. K-12 substr. MG1655, Arabidopsis thaliana, Halomonas elongata DSM 2581, Vibrio cholerae, Gluconobacter oxydans, Methanococcus maripaludis, Saccharomyces cerevisiae, Acinetobacter baylyi ADP1, Amycolatopsis methanolica, Corynebacterium glutamicum R
Source: MetaCyc
The source copy stores no step order; order and directions below are inferred from shared metabolites.

Identifier: PWY-6165
Pathway class: Chorismate Biosynthesis
Sub-pathways: 3-dehydroquinate biosynthesis II (archaea); chorismate biosynthesis from 3-dehydroquinate
Expected taxonomic range: Archaea

Reactions in order:
1. D-glyceraldehyde 3-phosphate => enolaldehyde + phosphate (EC 4.2.3.-; RXN-8075)
   enzyme: D-glyceraldehyde-3-phosphate phospholyase [Methanocaldococcus jannaschii], encoded by tpiA (MJ1528)
   follows step 3
2. enolaldehyde => methylglyoxal (RXN-10054; spontaneous)
3. methylglyoxal + β-D-fructose 1,6-bisphosphate => D-glyceraldehyde 3-phosphate + 6-deoxy-5-ketofructose 1-phosphate (EC 2.2.1.11; RXN-10053)
   enzyme: fructose 1,6-bisphosphate aldolase [Methanocaldococcus jannaschii], encoded by MJ1585
4. L-aspartate + ATP => L-aspartyl-4-phosphate + ADP (EC 2.7.2.4; ASPARTATEKIN-RXN)
   enzyme: aspartokinase [Corynebacterium glutamicum], encoded by lysCβ (Cgl0251)
   enzyme: aspartate kinase I [Bacillus subtilis], encoded by dapG (BSU16760); inhibited by meso-diaminopimelate; located in cytosol
   enzyme: aspartate kinase [Escherichia coli], encoded by thrA (b0002); activated by L-homoserine; inhibited by L-threonine (competitive), L-lysine
   enzyme: aspartate kinase [Methanocaldococcus jannaschii], encoded by MJ0571; cofactors: Mg2+; inhibited by L-threonine (competitive)
   enzyme: aspartate kinase [Escherichia coli], encoded by lysC (b4024); inhibited by L-lysine (allosteric), S-(2-aminoethyl)-L-cysteine, L-leucine; located in cytosol
   enzyme: aspartate kinase [Escherichia coli], encoded by metL (b3940); located in cytosol
   enzyme: aspartate kinase [Arabidopsis thaliana], encoded by AK3 (At3g02020)
   enzyme: aspartate kinase II [Bacillus subtilis], encoded by lysCβ (BSU28470); activated by ammonium, K+; inhibited by L-lysine (noncompetitive)
   enzyme: aspartokinase [Halomonas elongata DSM 2581], encoded by lysC (E1V8H0)
   enzyme: aspartate kinase III [Bacillus subtilis], encoded by yclM (BSU03790); activated by L-threonine (allosteric); inhibited by L-lysine (noncompetitive)
5. L-aspartyl-4-phosphate + NADPH + H+ <=> L-aspartate 4-semialdehyde + phosphate + NADP+ (EC 1.2.1.11; ASPARTATE-SEMIALDEHYDE-DEHYDROGENASE-RXN)
   enzyme: aspartate-semialdehyde dehydrogenase [Methanocaldococcus jannaschii], encoded by asd (MJ0205)
   enzyme: aspartate semialdehyde dehydrogenase [Arabidopsis thaliana], encoded by AT1G14810 (Q8VYI4)
   enzyme: aspartate-β-semialdehyde dehydrogenase [Vibrio cholerae], encoded by asd (VC_2036)
   enzyme: aspartate-semialdehyde dehydrogenase [Halomonas elongata DSM 2581], encoded by asd (E1VB58); inhibited by formaldehyde
   enzyme: aspartate-semialdehyde dehydrogenase [Escherichia coli], encoded by asd (b3433); inhibited by glutathione, boric acid, 5,5'-dithio-bis-2-nitrobenzoate, ammonium, Na+, L-2-amino-4-oxo-5-chloropentanoate (competitive), K+, iodoacetate (noncompetitive), p-hydroxymercuribenzoate (noncompetitive), tris, N-ethylmaleimide (noncompetitive), L-cystine; located in cytosol
   enzyme: aspartate semialdehyde dehydrogenase [Bacillus subtilis], encoded by asd (BSU16750)
6. 6-deoxy-5-ketofructose 1-phosphate + L-aspartate 4-semialdehyde => 2-amino-3,7-dideoxy-D-threo-hept-6-ulosonate + hydroxypyruvaldehyde phosphate (EC 2.2.1.10; RXN-10031)
   enzyme: 2-amino-3,7-dideoxy-D-threo-hept-6-ulosonate synthase [Methanocaldococcus jannaschii], encoded by aroA' (MJ0400)
   follows step 3
7. 2-amino-3,7-dideoxy-D-threo-hept-6-ulosonate + H2O + NAD+ => 3-dehydroquinate + ammonium + NADH + H+ (EC 1.4.1.24; RXN-10032)
   enzyme: dehydroquinate synthase [Methanocaldococcus jannaschii], encoded by aroB' (MJ1249)
8. 3-dehydroquinate <=> H2O + 3-dehydroshikimate (EC 4.2.1.10; 3-DEHYDROQUINATE-DEHYDRATASE-RXN)
   enzyme: dehydroquinate dehydratase [Gluconobacter oxydans], encoded by GOX0437 (Q5FTS6)
   enzyme: 3-dehydroquinate dehydratase [Methanococcus maripaludis], encoded by aroD (MMP1394)
   enzyme: 3-dehydroquinate dehydratase [Saccharomyces cerevisiae], encoded by ARO1 (YDR127W); located in cytosol
   enzyme: dehydroquinate dehydratase [Acinetobacter sp. ADP1], encoded by quiB (ACIAD1713)
   enzyme: dehydroquinate dehydratase [Arabidopsis thaliana], encoded by AT3G06350 (At3g06350); located in chloroplast, chloroplast stroma
   enzyme: 3-dehydroquinate dehydratase [Amycolatopsis methanolica], encoded by aroQ (P46380)
   enzyme: 3-dehydroquinate dehydratase, gene not recorded (protein AroC)
   enzyme: 3-dehydroquinate dehydratase [Corynebacterium glutamicum], encoded by qsuC (cgR_0494)
   enzyme: 3-dehydroquinate dehydratase [Escherichia coli], encoded by aroD (b1693); inhibited by succinate (competitive), diethylpyrocarbonate, acetate (competitive), sodium tetrahydridoborate, chloride (competitive), 3-dehydroquinate; located in cytosol
   enzyme: 3-dehydroquinate dehydratase [Bacillus subtilis], encoded by aroC
9. H+ + 3-dehydroshikimate + NADPH => shikimate + NADP+ (EC 1.1.1.25; SHIKIMATE-5-DEHYDROGENASE-RXN)
   enzyme: shikimate dehydrogenase [Escherichia coli], encoded by aroE (b3281); inhibited by shikimate (mixed); located in cytosol
   enzyme: shikimate dehydrogenase [Arabidopsis thaliana], encoded by AT3G06350 (At3g06350); located in chloroplast, chloroplast stroma
   enzyme: shikimate dehydrogenase [Methanocaldococcus jannaschii], encoded by aroE (MJ1084); cofactors: Zn2+
   enzyme: shikimate dehydrogenase [Saccharomyces cerevisiae], encoded by ARO1 (YDR127W); located in cytosol
   enzyme: shikimate dehydrogenase [Bacillus subtilis], encoded by aroD
10. shikimate + ATP => H+ + shikimate 3-phosphate + ADP (EC 2.7.1.71; SHIKIMATE-KINASE-RXN)
   enzyme: shikimate kinase, gene not recorded; cofactors: Mg2+; inhibited by shikimate 3-phosphate, ADP, prephenate (allosteric), chorismate (allosteric), EDTA, p-hydroxymercuribenzoate
   enzyme: shikimate kinase [Arabidopsis thaliana], encoded by SK2 (At4g39540), SK1 (At2g21940); cofactors: Mg2+
   enzyme: shikimate kinase [Methanocaldococcus jannaschii], encoded by aroK (MJ1440)
   enzyme: shikimate kinase [Escherichia coli], encoded by aroL (b0388); cofactors: Mg2+; located in cytosol
   enzyme: shikimate kinase [Escherichia coli], encoded by aroK (b3390); located in cytosol
   enzyme: shikimate kinase [Saccharomyces cerevisiae], encoded by ARO1 (YDR127W); located in cytosol
   enzyme: shikimate kinase [Bacillus subtilis], encoded by aroI
11. shikimate 3-phosphate + phosphoenolpyruvate <=> 5-enolpyruvoyl-shikimate 3-phosphate + phosphate (EC 2.5.1.19; 2.5.1.19-RXN)
   enzyme: 5-enolpyruvoylshikimate-3-phosphate synthase, gene not recorded; activated by Na+, K+, Rb+, ammonium, Li+, Cs+; inhibited by glyphosate (competitive)
   enzyme: 3-phosphoshikimate 1-carboxyvinyltransferase [Saccharomyces cerevisiae], encoded by ARO1 (YDR127W); located in cytosol
   enzyme: 3-phosphoshikimate 1-carboxyvinyltransferase [Escherichia coli], encoded by aroA (b0908); activated by phosphoenolpyruvate; inhibited by pyridoxal 5'-phosphate, pyruvate, glyphosate (competitive), 5-enolpyruvoyl-shikimate 3-phosphate, 3-bromopyruvate; located in cytosol
   enzyme: 3-phosphoshikimate 1-carboxyvinyltransferase [Bacillus subtilis], encoded by aroE
12. 5-enolpyruvoyl-shikimate 3-phosphate => phosphate + chorismate (EC 4.2.3.5; CHORISMATE-SYNTHASE-RXN)
   enzyme: chorismate synthase, gene not recorded; cofactors: a reduced flavin
   enzyme: chorismate synthase [Escherichia coli], encoded by aroC (b2329); cofactors: FMNH2; inhibited by (6S)-6-fluoro-5-enolpyruvoylshikimate 3-phosphate (competitive), (6R)-6-fluoro-5-enolpyruvoylshikimate 3-phosphate (competitive); located in cytosol
   enzyme: chorismate synthase [Bacillus subtilis], encoded by aroF

Genes (30): tpiA, MJ1585, lysCβ, dapG, thrA, MJ0571, lysC, metL, AK3, yclM, asd, AT1G14810, aroA', aroB', GOX0437, aroD, ARO1, quiB, AT3G06350, aroQ, qsuC, aroC, aroE, SK2, aroK, aroL, SK1, aroI, aroA, aroF
